One subsystem of iB21_1397, a genome-scale metabolic model of Escherichia coli BL21(DE3): 1 reaction and 1 gene.

- 2-Oxoglutarate + L-Tryptophan ⇌ L-Glutamate + Indolepyruvate C11H8NO3 in the cytosol. Tryptophan transaminase (EC 2.6.1.27), encoded by tyrB [B21_03886].

Subsystem: Tryptophan metabolism